# SMARCAL1 (SNF2 related chromatin remodeling annealing helicase 1)

Organism: Homo sapiens
Source: PhosphoSitePlus regulatory sites

Modified sites with a known effect (5):
- S123 phosphorylation: QMALTGIsPPLAQSP | function: protein degradation | PMID 30996091
- S129 phosphorylation: ISPPLAQsPPEVPKQ | function: protein degradation | PMID 30996091
- S173 phosphorylation: PLAKPKSsQETPAHS | function: protein degradation | PMID 30996091
- S652 phosphorylation: RLKSDVLsQLPAKQR | domain SNF2-rel_dom | function: intracellular localization; enzymatic activity, inhibited | note: induce DNA replication and regulates Genome integrity;  prevent aberrant fork processing | PMID 23873943
- S889 phosphorylation: IYDLFQKsFEKEGSD | function: enzymatic activity, induced | note: regulates ATPase activity, SMARCAL1 fork regression activity, | PMID 24150942

Protein type: EC 3.6.1.-; EC 3.6.4.-; Helicase
UniProt: Q9NZC9
